Pathway figure: Two versions of reductive carboxylation that allow cells to circumvent the MAS (a)
Paper: The malate–aspartate shuttle (Borst cycle): How it started and developed into a major metabolic pathway. Piet Borst. IUBMB Life. 2020 Nov;72(11):2241-2259. PMC7693074, FIGURE 4

Caption: The two versions of reductive carboxylation that allow cells to circumvent the MAS (a). The cytosolic version, adapted from Reference . This picture is schematic; the malate and fumarate produced in the cytosol are in part exported from the cell. (b) The mitochondrial version, adapted from Reference . This picture is also schematic; the succinate produced must be transported from the mitochondria and the cell. The broken line indicates the mitochondrial membrane. 2‐OG, 2‐oxoglutarate; 6‐P‐Gluc‐NH2, glucosamine‐6‐P; Bis‐P‐Glyc, 1,2‐bis‐P‐Glycerate; F‐6‐P, fructose‐6‐P; GAP, glyceraldehyde‐3‐P; OAA, oxaloacetate; Pi, inorganic P
